Methylglyoxal catabolic process (glyoxalase system) (Dmel)
Organism: Drosophila melanogaster
Type: Gene Ontology causal activity model
glo1 catalyzes the conversion of the hemithioacetal formed spontaneously from methylglyoxal and glutathione

Activities:
1. hydroxyacylglutathione hydrolase activity, enabled by tzn [GO_REF:0000024]
   (R)-S-lactoylglutathionate(1-) => glutathionate(1-) + (R)-lactate [GO_REF:0000024]
   occurs in: cytosol [GO_REF:0000024]
   part of: methylglyoxal catabolic process [GO_REF:0000024]
2. lactoylglutathione lyase activity, enabled by Glo1 [PMID 29551588]
   methylglyoxal + glutathionate(1-) => (R)-S-lactoylglutathionate(1-) [PMID 29551588]
   occurs in: cytosol [GO_REF:0000024]
   part of: methylglyoxal catabolic process [PMID 29551588]

Gene products: Glo1, tzn